Schematic of NAD+ consumption during metabolism of glucose vs
Ketone-Based Metabolic Therapy: Is Increased NAD+ a Primary Mechanism?. Marwa Elamin, et al. Front Mol Neurosci. 2017;10:377. PMC5694488, Figure 1

Schematic of NAD+ consumption during metabolism of glucose vs. ketone bodies. Both glucose and ketone bodies lead to the formation of two molecules of acetyl-CoA which subsequently enter the citric acid cycle and participate in energy production. Although glucose provides a higher final yield of ATP, the consumption of NAD+ is significantly higher in this pathway (4:1). Glucose will reduce 111 molecules of NAD+ per 1000 molecules of ATP made, while ketone bodies reduce only 41 to produce a comparable amount of ATP. Decreased use of NAD+ by ketone bodies in energy production pathways could increase the amount of free NAD+ available as substrate for enzymes and cellular signaling processes.
